TFPT: innate immunity interactions
Curated in InnateDB. Organism: Homo sapiens.

- APP physically associates with TFPT (physical association). protein array, PMID 21832049